MNXR97633: DUDP transport via dGDP antiport

Reaction: dGDP [side 1] + dUDP [side 2] = dGDP [side 2] + dUDP [side 1]
Mass and charge balanced. Transport between compartments.
Compounds:
- dGDP (MNXM436; chebi:58595), C10H12N5O10P2, charge -3, SMILES NC1=NC2=C(N=CN2[C@H]2C[C@H](O)[C@@H](COP(=O)([O-])OP(=O)([O-])[O-])O2)C(=O)N1
- dUDP (MNXM572; chebi:60471), C9H11N2O11P2, charge -3, SMILES O=C1C=CN([C@H]2C[C@H](O)[C@@H](COP(=O)([O-])OP(=O)([O-])[O-])O2)C(=O)N1

The same reaction in each source database:
- BiGG DNDPt15m (DUDP transport via dGDP antiport): DGDP C10H12N5O10P2 [cytosol] + DUDP C9H11N2O11P2 [mitochondrion] = DUDP C9H11N2O11P2 [cytosol] + DGDP C10H12N5O10P2 [mitochondrion]
- BiGG DNDPt33m (DGDP transport via dUDP antiport): DUDP C9H11N2O11P2 [cytosol] + DGDP C10H12N5O10P2 [mitochondrion] = DGDP C10H12N5O10P2 [cytosol] + DUDP C9H11N2O11P2 [mitochondrion]
- VMH DNDPt15m: dGDP [mitochondrion] + dUDP [cytosol] => dGDP [cytosol] + dUDP [mitochondrion]
- VMH DNDPt33m: dGDP [cytosol] + dUDP [mitochondrion] => dGDP [mitochondrion] + dUDP [cytosol]
